Caption: Biosynthetic pathway of cyanidin-3-glucoside from naringenin chalcone in defatted dabai peel []. See text for the full names of the various enzymes.
Paper: Antioxidative and Cardioprotective Properties of Anthocyanins from Defatted Dabai Extracts. Hock Eng Khoo, et al. Evid Based Complement Alternat Med. 2013;2013:434057. PMC3867864, F3
Pathway figure: Biosynthetic pathway of cyanidin-3-glucoside from naringenin chalcone in defatted dabai peel
